Reaction: D-tagatofuranose 1,6-bisphosphate + 2 H(+) = glyceraldehyde 3-phosphate + dihydroxyacetone phosphate
Mass and charge balanced.
Compounds:
- D-tagatofuranose 1,6-bisphosphate (MNXM1103932; chebi:58694), C6H10O12P2, charge -4, SMILES O=P([O-])([O-])OC[C@H]1OC(O)(COP(=O)([O-])[O-])[C@@H](O)[C@H]1O
- H(+) (MNXM1; mnx:PROTON), H, charge 1, SMILES [H+]
- glyceraldehyde 3-phosphate (MNXM1372044; chebi:17138), C3H7O6P, charge 0, SMILES O=CC(O)COP(=O)(O)O
- dihydroxyacetone phosphate (MNXM77; chebi:57642), C3H5O6P, charge -2, SMILES O=C(CO)COP(=O)([O-])[O-]

The same reaction in each source database:
- BiGG: Dihydroxyacetone phosphate + Glyceraldehyde 3-phosphate = D-Tagatose 1,6-biphosphate

Names: Tagatose-bisphosphate aldolase; tagatose-bisphosphate aldolase
EC numbers: 4.1.2.40 (tagatose-bisphosphate aldolase)
Source identifiers: BiGG TGBPA
MetaNetX MNXR146531
